dihydrofolate reductase (type II) (EC 1.5.1.3): catalytic mechanism

R67-plasmid encoded dihydrofolate reductase (R67-DHFR) from Escherichia coli catalyses the reduction of 7,8-dihydrofolate (DHF) to 5,6,7,8-tetrahydrofolate (THF) in the presence of NADPH. It is one of the smallest enzymes known to self-assemble into an active quaternary structure. The tetramer has an unusual pore, 25 angstroms in length that passes through the middle of the molecule and out the other side. R67-DHFR has 222 symmetry, and has a distinctive 'one site fits both' substrate and cofactor.
Reference protein: Dihydrofolate reductase type 2,  (P00383) of Escherichia coli
Reaction: NADPH(4-) (CHEBI:57783) + hydron (CHEBI:15378) + dihydrofolate(2-) (CHEBI:57451) => (6S)-5,6,7,8-tetrahydrofolate(2-) (CHEBI:57453) + NADP(3-) (CHEBI:58349)

Catalytic residues:
- Lys32 (Lys32 in PDB 1vie chain A, CATH 2.30.30.60): electrostatic stabiliser
- Gln67 (Gln67 in PDB 1vie chain A, CATH 2.30.30.60): electrostatic stabiliser
- Ile68 (Ile68 in PDB 1vie chain A, CATH 2.30.30.60): electrostatic stabiliser
- Tyr69 (Tyr69 in PDB 1vie chain A, CATH 2.30.30.60): electrostatic stabiliser

Mechanism proposal 1 (rating 3 of 3): The mechanism of R67-DHFR relies on a pre-protonated form of DHF being the substrate. The substrate then accepts a hydride from NADPH to form the product, THF. The catalytic residues Tyr 69, Ile 68 and Gln 67 destabilise the ground state. Lys 32 is involved in stabilising the transition state.
Step 1. A hydride is transferred from NADPH to the protonated form of DHF, forming the product and NADP.
Chemical components: bimolecular nucleophilic addition, overall product formed, hydride transfer, cofactor used, overall reactant used, aromatic unimolecular elimination by the conjugate base
References: Searching Sequence Space: Two Different Approaches to Dihydrofolate Reductase Catalysis (PMID:15812782); Role of S65, Q67, I68, and Y69 Residues in Homotetrameric R67 Dihydrofolate Reductase† (PMID:11560482); Crystal structure of a type II dihydrofolate reductase catalytic ternary complex. (PMID:18052202); Further studies on the role of water in R67 dihydrofolate reductase. (PMID:23458706)
